Type 1 diabetes mellitus as a disease of the Beta-cell (do not blame the immune system?)
Type 1 diabetes mellitus as a disease of the β-cell (do not blame the immune system?). Bart O. Roep, et al. Nat Rev Endocrinol. 2020 Dec 8 :1-12. PMC7722981, F2

a | In non-stressed (‘happy’) β-cells, glucose uptake via the glucose transporter GLUT1 leads to pyruvate formation through glycolysis and to increased ATP production by mitochondria. The resulting increased cytosolic level of ATP promotes the closure of the potassium channels, membrane depolarization and opening of the voltage-dependent calcium channels. The rise in intracellular levels of calcium triggers exocytosis of the insulin-containing granules. In these conditions, several genes and proteins are upregulated to restore the cellular stock of insulin. During this process, non-translocated preproinsulin, endoplasmic reticulum (ER)-resident insulin signal peptide and non-mature proinsulin molecules are degraded through the proteasome directly or after retro-translocation and are presented by HLA class I at the cell surface (normal β-cell ligandome). b | In type 1 diabetes mellitus pathophysiological conditions, cytokines lead to profound changes in gene and protein expression, mainly by activation of the STAT1, IRF1 and NF-κB downstream pathways, that ultimately drives hyper-expression of HLA class I, and also the surface expression of inhibitory receptors (that is, PDL1). In the stress condition, calcium uptake by the mitochondria is responsible for increased permeability of the mitochondria that precedes the release of pro-apoptotic factors (such as reactive oxygen species (ROS) and cytochrome c (cyt c)). Calcium depletion in the ER leads to activation of cytosolic calcium-dependent enzymes (such as transglutaminase 2 and peptidyl arginine deiminase) that are involved in the post-translational modification processes by inducing protein deamidation and citrullination, respectively. The recruitment of the ER chaperones (binding immunoglobulin protein (BiP)) in response to the accumulation of misfolded protein within the ER leads to the activation of the sensors (PERK, IRE1a and ATF6) expressed at the surface of the ER membrane. The PERK pathway attenuates mRNA translation by phosphorylation of the eIF2a translation initiation factor. Phosphorylation of IRE1a and translocation of ATF6 activate the ER accumulated protein degradation pathway and the transcription of chaperone encoding genes with protein products involved in degradation of misfolded proteins, and also restores ER homeostasis. Long-term exposure to inflammatory stress promotes additional coping mechanisms, including initiation of recycling programmes and selective secretion of proteins and small RNAs in microvesicles, and ultimately leads to the induction of an apoptosis programme mediated by the transcriptional activation of CHOP by the combined activity of PERK and ATF6. During stress, normal transcription, translation and degradation is affected, which generates alternative RNA splicing, defective ribosomal products and hybrid peptides, respectively (stressed β-cell ligandome). CAR, coxsackievirus and adenovirus receptor; DRiP, defective ribosomal product; PRR, pattern recognition receptor; SASP, senescence-associated secretory phenotype; TLR, Toll-like receptor.

Candidate Homo sapiens genes, from OCR of the figure and alias matching: TLR2, MYD88, TLR4, TLR9, TLR3, ATF6, PDX1, IRF1, STAT1, CXCL10, IL1B
